Rnaseh2c (MGI:MGI:1915459)
Organism: Mus musculus
Type: Gene Ontology causal activity model

Other statements:
- Rnaseh2c (part of ribonuclease H2 complex) [direct assay: PMID 19923215]